Curated chemical-gene interactions, Comparative Toxicogenomics Database
Organism: Homo sapiens

The compound analog results in increased phosphorylation of protein:
- TRPC6 (PMID 20177073)

Interactions in context:
- KT 5823 inhibits the reaction [the compound analog results in increased phosphorylation of TRPC6 protein] (PMID 20177073)

Compound: 4-((3,4-(methylenedioxy)benzyl)amino)-6-methoxyquinazoline (MeSH C446602)
